Oxidative_phosphorylation
Type: phenotype
Organism: Homo sapiens
Identifier: SIGNOR-PH78

Curated causal relations that act on it:
COX4I1 (Cytochrome c oxidase subunit 4 isoform 1, mitochondrial) up-regulates Oxidative_phosphorylation (phenotype) (indirect).
  Evidence (PMID 23021218; Mus musculus): PGC1a is known to drive the expression of many genes involved in mitochondrial oxidative phosphorylation, including cytochrome c (CytC) and the cyto- chrome C oxidative (COX) subunits (CoxIII, Cox4il, Cox5b, Cox7a, and Cox8b).

COX5B (Cytochrome c oxidase subunit 5B, mitochondrial) up-regulates Oxidative_phosphorylation (phenotype) (indirect).
  Evidence (PMID 23021218; Mus musculus): PGC1a is known to drive the expression of many genes involved in mitochondrial oxidative phosphorylation, including cytochrome c (CytC) and the cyto- chrome C oxidative (COX) subunits (CoxIII, Cox4il, Cox5b, Cox7a, and Cox8b).

CYCS (Cytochrome c) up-regulates Oxidative_phosphorylation (phenotype) (indirect).
  Evidence (PMID 23021218; Mus musculus): PGC1a is known to drive the expression of many genes involved in mitochondrial oxidative phosphorylation, including cytochrome c (CytC) and the cyto- chrome C oxidative (COX) subunits (CoxIII, Cox4il, Cox5b, Cox7a, and Cox8b).